# JUNB
Organism: Homo sapiens
Identifier: P17275
Protein name: Transcription factor JunB

Regulation collected from pathway and interaction resources:
- MAPK14 (Mitogen-activated protein kinase 14) activates JUNB [HPRD, HPRD-phos, PhosphoNetworks, PhosphoPoint, PhosphoSite, SIGNOR, iPTMnet, phosphoELM; PMID 18669648, 20068231, 8917518, 9889198, 15308641]
- MAPK8 (Mitogen-activated protein kinase 8) activates JUNB [HPRD, HPRD-phos, PhosphoPoint, PhosphoSite, SIGNOR, iPTMnet, phosphoELM; PMID 18669648, 20068231, 8917518, 9889198, 9405416]
- GSK3B (Glycogen synthase kinase-3 beta) inhibits JUNB [HPRD, NetworKIN, PhosphoSite, SIGNOR, iPTMnet, phosphoELM; PMID 17570479, 22710716, 25303440]
- ITCH (E3 ubiquitin-protein ligase Itchy homolog) inhibits JUNB [BioGRID, HINT, SIGNOR; PMID 27245101, 28747490, 11828324]
- MAPK9 (Mitogen-activated protein kinase 9) inhibits JUNB [HINT, SIGNOR; PMID 8654373, 8945519, 9405416]
- ABL1 (Tyrosine-protein kinase ABL1) acts on JUNB [PhosphoSite, RLIMS-P, iPTMnet; PMID 26217035]
- CDK1 (Cyclin-dependent kinase 1) acts on JUNB [phosphoELM; PMID 10790372]
- STAT3 (Signal transducer and activator of transcription 3) activates JUNB [SPIKE, Wang; PMID 11533249]
- MYC (Myc proto-oncogene protein) represses transcription of JUNB [ARACNe-GTEx, DoRothEA-A, ExTRI, HTRI, HTRIdb, RegNetwork, TRED, TRRUST, DoRothEA confidence A; PMID 12695333, 18414489, 18838534, 2123531, 7775604]
- STAT3 (Signal transducer and activator of transcription 3) induces transcription of JUNB [ENCODE-proximal, ExTRI, FANTOM4, KEGG, NTNU.Curated, TRRUST, DoRothEA confidence A; PMID 10497240, 17204573, 9325164]
- ETS1 (Protein C-ets-1) induces transcription of JUNB [ExTRI, GEREDB, NTNU.Curated, PAZAR, DoRothEA confidence D; PMID 22107829, 9178763]
- NFKB1 complex induces transcription of JUNB [ExTRI, TRRUST; PMID 10874048, 17018379]
- NFKB1+NFKB2 complex induces transcription of JUNB [ExTRI, TRRUST; PMID 10874048, 17018379]
- NFKB1+REL complex induces transcription of JUNB [ExTRI, TRRUST; PMID 10874048, 17018379]
- NFKB1+RELA complex induces transcription of JUNB [ExTRI, TRRUST; PMID 10874048, 17018379]
- NFKB1+RELB complex induces transcription of JUNB [ExTRI, TRRUST; PMID 10874048, 17018379]
- NFKB2 complex induces transcription of JUNB [ExTRI, TRRUST; PMID 10874048, 17018379]
- NFKB2+REL complex induces transcription of JUNB [ExTRI, TRRUST; PMID 10874048, 17018379]
- NFKB2+RELA complex induces transcription of JUNB [ExTRI, TRRUST; PMID 10874048, 17018379]
- NFKB2+RELB complex induces transcription of JUNB [ExTRI, TRRUST; PMID 10874048, 17018379]
- REL complex induces transcription of JUNB [ExTRI, TRRUST; PMID 10874048, 17018379]
- RELA complex induces transcription of JUNB [ExTRI, TRRUST; PMID 10874048, 17018379]
- RELA+RELB complex induces transcription of JUNB [ExTRI, TRRUST; PMID 10874048, 17018379]
- RELB complex induces transcription of JUNB [ExTRI, TRRUST; PMID 10874048, 17018379]
- REL+RELA complex induces transcription of JUNB [ExTRI, TRRUST; PMID 10874048, 17018379]
- REL+RELB complex induces transcription of JUNB [ExTRI, TRRUST; PMID 10874048, 17018379]
- AR (Androgen receptor) regulates transcription of JUNB [HTRIdb; PMID 20610535]
- DMTF1 (Cyclin-D-binding Myb-like transcription factor 1) induces transcription of JUNB [GOA, Pavlidis2021, SIGNOR; PMID 19816943]
- ELK1 (ETS domain-containing protein Elk-1) regulates transcription of JUNB [DoRothEA-reviews, DoRothEA confidence A; PMID 19687146]
- EPAS1 (Endothelial PAS domain-containing protein 1) regulates transcription of JUNB [PAZAR; PMID 20061373]
- ESR1 (Estrogen receptor) induces transcription of JUNB [PAZAR, RegNetwork, TRED, TRRUST, DoRothEA confidence A; PMID 11477071]
- ETS2 (Protein C-ets-2) induces transcription of JUNB [ARACNe-GTEx, ExTRI, NTNU.Curated, RegNetwork, TRED, DoRothEA confidence D; PMID 8943340]
- FOSL1 (Fos-related antigen 1) induces transcription of JUNB [ExTRI, NTNU.Curated; PMID 21088499]
- JUNB (Transcription factor JunB) induces transcription of JUNB [ExTRI, NTNU.Curated; PMID 21088499]
- JUND (Transcription factor JunD) induces transcription of JUNB [ExTRI, NTNU.Curated; PMID 1738590]
- NFKB1 (Nuclear factor NF-kappa-B p105 subunit) induces transcription of JUNB [ENCODE-proximal, RegNetwork, TRED, TRRUST, DoRothEA confidence A; PMID 17018379]
- NFYA (Nuclear transcription factor Y subunit alpha) induces transcription of JUNB [ExTRI, FANTOM4, NTNU.Curated, DoRothEA confidence D; PMID 11602259]
- RBMX (RNA-binding motif protein, X chromosome) represses transcription of JUNB [TRRUST; PMID 16707624]
- RELA (Transcription factor p65) induces transcription of JUNB [TRRUST, DoRothEA confidence D; PMID 17018379]
- SOX9 (Transcription factor SOX-9) represses transcription of JUNB [Pavlidis2021; PMID 26525672]
- STAT1 (Signal transducer and activator of transcription 1-alpha/beta) regulates transcription of JUNB [FANTOM4, KEGG, DoRothEA confidence A; PMID 8637711]
- WT1 (Wilms tumor protein) induces transcription of JUNB [TRRUST, DoRothEA confidence D; PMID 17430890]
- hsa-miR-663a targets the mRNA of JUNB [miRTarBase; PMID 20622002, 24014830]
- hsa-miR-199a-5p targets the mRNA of JUNB [miRTarBase; PMID 25938468]
- Small molecules without a cited paper, each acts on JUNB: 5743 [CancerDrugsDB]
- Phosphorylation at Ser79 by MAPK14 [KEA, PhosphoSite, SIGNOR, phosphoELM; PMID 15308641]
- Phosphorylation at Thr102 by MAPK14 [HPRD, KEA, PhosphoNetworks, PhosphoSite, phosphoELM; PMID 18669648, 20068231, 8917518, 9889198]; MAPK8 [HPRD, KEA, PhosphoSite, SIGNOR, phosphoELM; PMID 18669648, 20068231, 8917518, 9889198]
- Phosphorylation at Thr104 by MAPK14 [HPRD, KEA, PhosphoNetworks, PhosphoSite, phosphoELM; PMID 18669648, 20068231, 8917518, 9889198]; MAPK8 [HPRD, KEA, PhosphoSite, SIGNOR, phosphoELM; PMID 18669648, 20068231, 8917518, 9889198]
- Phosphorylation at Tyr173 by ABL1 [PhosphoSite]
- Phosphorylation at Tyr182 by ABL1 [PhosphoSite]
- Phosphorylation at Ser186 by CDK1 [KEA; PMID 10790372]
- Phosphorylation at Tyr188 by ABL1 [PhosphoSite, RLIMS-P; PMID 26217035]
- Phosphorylation at Ser251 by GSK3B [HPRD, PhosphoSite, SIGNOR, phosphoELM; PMID 22710716]
- Phosphorylation at Thr255 by GSK3B [HPRD, PhosphoSite, SIGNOR, phosphoELM; PMID 22710716]
- Binding partners, no direction known: ATF2 [HINT, IntAct, SPIKE; PMID 16511568, 20102225, 33961781]; ATF3 [HINT, IntAct, SPIKE; PMID 20102225, 30833792, 33961781, 23661758, 16189514]; ATF7 [HINT, IntAct; PMID 20102225, 33961781]; BATF [HINT, HPRD, HuRI, InnateDB, IntAct, Lit-BM-17, SPIKE; PMID 20102225, 29997244, 31467278, 37398436, 8570175, 8954125, 18692475, 23661758, 25416956, 32296183, 32814053, 16189514]; BATF2 [InnateDB, IntAct, Lit-BM-17; PMID 21988832, 23661758]; BATF3 [HINT, IntAct; PMID 20102225, 33961781, 35271311, 20211142, 23661758]; BRCA1 [DIP, HINT, HPRD, Lit-BM-17, SPIKE; PMID 12080089, 33961781, 18259752, 25184681, 16713569]; EPHB2 [KEGG]; FOS [HINT, HPRD, IntAct, Lit-BM-17, NetPath, SPIKE; PMID 16511568, 20102225, 20195357, 24029232, 26496610, 33961781, 10764760, 1406655, 15867431, 20211142, 23661758, 25609649, 26186194, 18048365, 16189514]; FOSB [BioGRID, HINT, HPRD, HuRI, IntAct, NetPath, SPIKE; PMID 35211278, 33961781, 12371906, 32296183, 18048365, 10933390]; FOSL1 [HINT, HPRD, HuRI, IntAct, Lit-BM-17, SPIKE, Wang; PMID 24029232, 33961781, 12371906, 16189514, 23661758, 32296183]; FOSL2 [HINT, HPRD, HuRI, IntAct, SPIKE; PMID 19321746, 20102225, 26496610, 33961781, 14499865, 32296183, 16189514]; GSK3B [KEGG]; JDP2 [HINT, HPRD, InnateDB; PMID 18671972, 9154808]; JUNB [HINT, HPRD; PMID 12371906, 16511568]; MTOR [KEGG]; NFATC1 [Cui2007, Wang]; NFE2L1 [HPRD, SPIKE; PMID 9872330, 16189514]; SMAD3 [HPRD, Lit-BM-17, NetPath, SPIKE, Wang; PMID 10903323, 10220381, 16189514]; SMAD4 [CancerCellMap, HINT, HPRD, Lit-BM-17, NetPath, SPIKE, Wang; PMID 10220381, 15231748, 16189514]

Intercellular roles and location: intracellular
NetPath pathways: B cell receptor (BCR); Corticotropin-releasing hormone (CRH); Oncostatin-M (OSM); Thymic stromal lymphopoietin (TSLP); Transforming growth factor beta (TGF-beta) receptor; Tumor necrosis factor (TNF) alpha